# C20822 <=> Northienamycin
KEGG reaction R10756

Equation
C20822 <=> Northienamycin

Compounds
Northienamycin (C17369, C10H14N2O4S)
C20822 (C20822, C10H14N2O3S)

Pathways
Carbapenem biosynthesis (map00332)
Biosynthesis of secondary metabolites (map01110)

Comment
unclear reaction
